Receptor: MET+PLXNB3
Organism: Homo sapiens

Ligands in cell-cell communication lists:
- SEMA5A (Semaphorin-5A): listed by Baccin 2019 (via LIANA)